Accumulation, Fatty acid leads to Increase, Liver steatosis
Key event relationship 515, AOP-Wiki
Upstream event: Accumulation, Fatty acid
Downstream event: Increase, Liver steatosis

Part of:
- Peroxisomal Fatty Acid Beta-Oxidation Inhibition Leading to Steatosis (AOP 36)
- AhR activation leading to hepatic steatosis (AOP 57)
- NR1I3 (CAR) suppression leading to hepatic steatosis (AOP 58)
- NR1I2 (Pregnane X Receptor, PXR)  activation leading to hepatic steatosis (AOP 60)